MNXR194181: reaction in the MetaNetX namespace

Reaction: GDP + alpha-L-Fuc-(1->2)-beta-D-Gal-(1->4)-[alpha-L-Fuc-(1->3)]-D-Glc + H(+) = alpha-L-Fuc-(1->2)-beta-D-Gal-(1->4)-D-Glc + GDP-beta-L-fucose
Mass and charge balanced.
Compounds:
- GDP (MNXM1103285; chebi:58189), C10H12N5O11P2, charge -3, SMILES NC1=NC2=C(N=CN2[C@@H]2O[C@H](COP(=O)([O-])OP(=O)([O-])[O-])[C@@H](O)[C@H]2O)C(=O)N1
- alpha-L-Fuc-(1->2)-beta-D-Gal-(1->4)-[alpha-L-Fuc-(1->3)]-D-Glc (MNXM1114819; chebi:149659), C24H42O19, charge 0, SMILES C[C@@H]1O[C@@H](O[C@H]2[C@H](O[C@H]3[C@H](O[C@@H]4O[C@@H](C)[C@@H](O)[C@@H](O)[C@@H]4O)[C@@H](O)C(O)O[C@@H]3CO)O[C@H](CO)[C@H](O)[C@@H]2O)[C@@H](O)[C@H](O)[C@@H]1O
- H(+) (MNXM1; mnx:PROTON), H, charge 1, SMILES [H+]
- alpha-L-Fuc-(1->2)-beta-D-Gal-(1->4)-D-Glc (MNXM1113065; chebi:147155), C18H32O15, charge 0, SMILES C[C@@H]1O[C@@H](O[C@H]2[C@H](O[C@H]3[C@H](O)[C@@H](O)C(O)O[C@@H]3CO)O[C@H](CO)[C@H](O)[C@@H]2O)[C@@H](O)[C@H](O)[C@@H]1O
- GDP-beta-L-fucose (MNXM1364176; chebi:57273), C16H23N5O15P2, charge -2, SMILES C[C@@H]1O[C@H](OP(=O)([O-])OP(=O)([O-])OC[C@H]2O[C@@H](N3C=NC4=C3N=C(N)NC4=O)[C@H](O)[C@@H]2O)[C@@H](O)[C@H](O)[C@@H]1O

The same reaction in each source database:
- Rhea 64016: alpha-L-Fuc-(1->2)-beta-D-Gal-(1->4)-D-Glc + GDP-beta-L-fucose = alpha-L-Fuc-(1->2)-beta-D-Gal-(1->4)-[alpha-L-Fuc-(1->3)]-D-Glc + GDP + H(+)
